Melanoma: Molecular genetics, metastasis, targeted therapies, immunotherapies, and therapeutic resistance
Melanoma: Molecular genetics, metastasis, targeted therapies, immunotherapies, and therapeutic resistance. William Wagstaff, et al. Genes Dis. 2022 Nov;9(6):1608-1623. PMC9485270, F5

Crosstalk of major signaling pathways in melanoma metastasis. The interactions of several different signaling pathways, such as RAS/BRAF/MAPK pathway, PI3K/AKT/mTOR pathway, and β-catenin pathway are frequently involved in melanoma metastasis. Several of the components of the MAPK signaling pathway that is responsible for the transformation of melanocytes also play key roles in the melanoma metastasis. The illustrations were inspired by BioRender.

Possible Homo sapiens genes, matched automatically to the figure's text: CTNNB1, CDKN2A, BRAF, NEDD9, MYC, NRAS, PTEN, TERT, PDK1
